# alpha-L-Rhamnosyl-(1->4)-D-glucuronate
KEGG compound C22899
Also called: alpha-L-Rhamnosyl-(1->4)-D-glucuronic acid

[Reactions]
  alpha-L-Rhamnosyl-(1->4)-D-glucuronate <=> L-Rhamnose + 4-Deoxy-L-threo-hex-4-enopyranuronate (R13297, EC 4.2.2.28)
